Subunit: AATF
Organism: Homo sapiens

Complexes listed under this subunit:
- HT_SC_Cluster126: DDX10, NOL10, DDX47, ESF1, AATF, ABT1 [Compleat]
- AATF-NGDN-NOL10 complex: NGDN, NOL10, AATF [CORUM, hu.MAP2; PMID 27599843]